Target: CXCL8 (part 2 of 2)
Organism: Homo sapiens
Identifier: P10145
Protein name: Interleukin-8

Regulation collected from pathway and interaction resources:
REL+RELB complex induces transcription of CXCL8 [CytReg, DoRothEA-A, ExTRI, GOA, HTRI, NTNU.Curated, TFactS, TRRUST; PMID 10080530, 10202011, 10233875, 10348816, 10425270, 10462040, 10477716, 10505790, 10506755, 10530453, 10553038, 10582705, 10593907, 10638705, 10677576, 10745031, 10775461, 10775602, 10817569, 10878365, 10928981, 10969814, 10975857, 10995388, 11071890, 11080497, 11096450, 11120852, 11254583, 11297551, 11342414, 11399048, 11410524, 11440632, 11470867, 11512674, 11564889, 11574537, 11716760, 11864912, 11953364, 11973337, 11991987, 12038622, 12058956, 12126643, 12163591, 12169272, 12209633, 12218154, 12225945, 12388360, 12471621, 12485925, 12538487, 12584113, 12643600, 12649266, 12707271, 12716652, 12748173, 12759450, 12820969, 12855659, 12883201, 12946434, 1331059, 1401924, 14631383, 14645117, 14670967, 15005855, 15047180, 15057743, 15079071, 15084582, 15126743, 15142865, 15143062, 15208657, 15229109, 15240737, 15289496, 15337758, 15350531, 15355994, 15372276, 15387324, 15517885, 15531761, 15688424, 15722553, 15879558, 15917399, 15945132, 15950427, 15958549, 16004996, 16105834, 16107255, 16273337, 16299055, 16306601, 16325549, 16418726, 16455661, 16553947, 16632517, 16701870, 16764699, 16803583, 16809637, 16818736, 16829531, 16870149, 16989899, 17035306, 17040605, 17041011, 17045242, 17189320, 17207890, 17276517, 17362989, 17371260, 17391980, 17565687, 17586662, 17636245, 17823304, 17845418, 17917246, 17932106, 17997161, 18034886, 18045535, 18074095, 18079491, 18178551, 18184679, 18199703, 18221537, 18281166, 18309103, 18316612, 18362169, 18467491, 18669446, 18723827, 18728240, 18772138, 18786178, 18824136, 18850010, 18996370, 19064995, 19132242, 19173296, 19376732, 19411311, 19446037, 19448676, 19648110, 19668231, 19732956, 19733855, 19734226, 19779021, 19786024, 19837667, 19914270, 19966855, 19967052, 20038977, 20053934, 20194077, 20388952, 20696864, 21131967, 21148790, 21255844, 21343296, 21665565, 21895606, 22031506, 22031759, 22043704, 22340043, 22685373, 22772035, 22848596, 22891766, 23314369, 23378578, 23386688, 23637609, 23808420, 23894194, 24048734, 24129565, 24337575, 24554449, 24634218, 24770886, 26340924, 26618242, 27076634, 27371733, 27856305, 28283022, 7876168, 7981153, 8035808, 8175759, 8234276, 8413215, 8413306, 8530498, 8617886, 8878392, 8969274, 8970976, 8999951, 9125224, 9188651, 9271387, 9388261, 9431991, 9461540, 9593012, 9698090, 9731513, 9761780, 9830008]
RELA (Transcription factor p65) activates (majority of sources) or inhibits CXCL8 [CytReg, DoRothEA-A, ExTRI, GOA, HTRI, HTRIdb, IntAct, KEGG, NTNU.Curated, RegNetwork, TFactS, TRED, TRRUST, DoRothEA confidence A; PMID 10202011, 10477716, 10506755, 10530453, 10745031, 10817569, 10928981, 10969814, 10975857, 11120852, 11297551, 11342414, 11564889, 11716760, 11864912, 11953364, 11973337, 12038622, 12058956, 12163591, 12218154, 12485925, 12643600, 12707271, 12716652, 12748173, 12820969, 12855659, 12883201, 14631383, 14645117, 14670967, 15005855, 15057743, 15079071, 15223809, 15289496, 15350531, 15355994, 15387324, 15517885, 15531761, 15615716, 15688424, 15722553, 15879558, 15950427, 15958549, 16004996, 16105834, 16325549, 16418726, 16455661, 16553947, 16764699, 16803583, 16818736, 16829531, 17040605, 17041011, 17045242, 17276517, 17362989, 17565687, 17586662, 17636245, 17917246, 17932106, 18034886, 18045535, 18074095, 18221537, 18281166, 18309103, 18362169, 18435575, 18669446, 18723827, 18786178, 18996370, 19064995, 19173296, 19376732, 19668231, 19732956, 19734226, 19786024, 19837667, 19966855, 20038977, 20053934, 20194077, 20696864, 21131967, 21255844, 21343177, 21343296, 21451502, 21665565, 22340043, 22848596, 22891766, 23386688, 23637609, 23894194, 24048734, 24260304, 24337575, 24634218, 24770886, 26340924, 26618242, 27076634, 27371733, 27856305, 28283022, 7876168, 8207232, 8413215, 8413306, 8617886, 8878392, 9388261, 9405619, 9510190, 9698090]
FOSB+JUN complex induces transcription of CXCL8 [CytReg, DoRothEA-A, ExTRI, HTRI, NTNU.Curated, TFactS, TRRUST; PMID 10080530, 10425270, 10582705, 10817569, 10969814, 11080497, 11096460, 11112434, 11120852, 11390611, 11399048, 11410524, 11562079, 11574537, 11864912, 11973337, 12169272, 12209633, 12218154, 12471621, 12600878, 12643600, 12716652, 12748173, 12946434, 1331059, 14612204, 14670967, 14686613, 15005855, 15047180, 15057743, 15071361, 15126743, 15208657, 15337758, 15615716, 16299055, 16701870, 16803583, 16806476, 16809637, 16818736, 16834785, 16846747, 17045242, 17114472, 17129696, 17189320, 17197543, 17207890, 17471497, 17586662, 17997161, 18079491, 18199703, 18317936, 18322253, 18467491, 18684922, 18772138, 19132242, 19173296, 19376732, 19734226, 20051107, 20388952, 20826776, 21480395, 21895606, 22031759, 22095787, 22531917, 22685373, 24048734, 24284797, 25567680, 25582859, 27856305, 8999951, 9125224, 9271387, 9461540, 9731513, 9830008]
FOSB+JUNB complex induces transcription of CXCL8 [CytReg, DoRothEA-A, ExTRI, HTRI, NTNU.Curated, TFactS, TRRUST; PMID 10080530, 10425270, 10582705, 10817569, 10969814, 11080497, 11096460, 11112434, 11120852, 11390611, 11399048, 11410524, 11562079, 11574537, 11864912, 11973337, 12169272, 12209633, 12218154, 12471621, 12600878, 12643600, 12716652, 12748173, 12946434, 1331059, 14612204, 14670967, 14686613, 15005855, 15047180, 15057743, 15071361, 15126743, 15208657, 15337758, 15615716, 16299055, 16701870, 16803583, 16806476, 16809637, 16818736, 16834785, 16846747, 17045242, 17114472, 17129696, 17189320, 17197543, 17207890, 17471497, 17586662, 17997161, 18079491, 18199703, 18317936, 18322253, 18467491, 18684922, 18772138, 19132242, 19173296, 19376732, 19734226, 20051107, 20388952, 20826776, 21480395, 21895606, 22031759, 22095787, 22531917, 22685373, 24048734, 24284797, 25567680, 25582859, 27856305, 8999951, 9125224, 9271387, 9461540, 9731513, 9830008]
FOSB+JUND complex induces transcription of CXCL8 [CytReg, DoRothEA-A, ExTRI, HTRI, NTNU.Curated, TFactS, TRRUST; PMID 10080530, 10425270, 10582705, 10817569, 10969814, 11080497, 11096460, 11112434, 11120852, 11390611, 11399048, 11410524, 11562079, 11574537, 11864912, 11973337, 12169272, 12209633, 12218154, 12471621, 12600878, 12643600, 12716652, 12748173, 12946434, 1331059, 14612204, 14670967, 14686613, 15005855, 15047180, 15057743, 15071361, 15126743, 15208657, 15337758, 15615716, 16299055, 16701870, 16803583, 16806476, 16809637, 16818736, 16834785, 16846747, 17045242, 17114472, 17129696, 17189320, 17197543, 17207890, 17471497, 17586662, 17997161, 18079491, 18199703, 18317936, 18322253, 18467491, 18684922, 18772138, 19132242, 19173296, 19376732, 19734226, 20051107, 20388952, 20826776, 21480395, 21895606, 22031759, 22095787, 22531917, 22685373, 24048734, 24284797, 25567680, 25582859, 27856305, 8999951, 9125224, 9271387, 9461540, 9731513, 9830008]
FOSL1+JUN complex induces transcription of CXCL8 [CytReg, DoRothEA-A, ExTRI, HTRI, NTNU.Curated, TFactS, TRRUST; PMID 10080530, 10425270, 10582705, 10817569, 10969814, 11080497, 11096460, 11112434, 11120852, 11390611, 11399048, 11410524, 11562079, 11574537, 11864912, 11973337, 12169272, 12209633, 12218154, 12471621, 12600878, 12643600, 12716652, 12748173, 12946434, 1331059, 14612204, 14670967, 14686613, 15005855, 15047180, 15057743, 15071361, 15126743, 15208657, 15337758, 15615716, 16299055, 16701870, 16803583, 16806476, 16809637, 16818736, 16834785, 16846747, 17045242, 17114472, 17129696, 17189320, 17197543, 17207890, 17471497, 17586662, 17997161, 18079491, 18199703, 18317936, 18322253, 18467491, 18684922, 18772138, 19132242, 19173296, 19376732, 19734226, 20051107, 20388952, 20826776, 21480395, 21895606, 22031759, 22095787, 22531917, 22685373, 24048734, 24284797, 25567680, 25582859, 27856305, 8999951, 9125224, 9271387, 9461540, 9731513, 9830008]
FOSL1+JUNB complex induces transcription of CXCL8 [CytReg, DoRothEA-A, ExTRI, HTRI, NTNU.Curated, TFactS, TRRUST; PMID 10080530, 10425270, 10582705, 10817569, 10969814, 11080497, 11096460, 11112434, 11120852, 11390611, 11399048, 11410524, 11562079, 11574537, 11864912, 11973337, 12169272, 12209633, 12218154, 12471621, 12600878, 12643600, 12716652, 12748173, 12946434, 1331059, 14612204, 14670967, 14686613, 15005855, 15047180, 15057743, 15071361, 15126743, 15208657, 15337758, 15615716, 16299055, 16701870, 16803583, 16806476, 16809637, 16818736, 16834785, 16846747, 17045242, 17114472, 17129696, 17189320, 17197543, 17207890, 17471497, 17586662, 17997161, 18079491, 18199703, 18317936, 18322253, 18467491, 18684922, 18772138, 19132242, 19173296, 19376732, 19734226, 20051107, 20388952, 20826776, 21480395, 21895606, 22031759, 22095787, 22531917, 22685373, 24048734, 24284797, 25567680, 25582859, 27856305, 8999951, 9125224, 9271387, 9461540, 9731513, 9830008]
FOSL1+JUND complex induces transcription of CXCL8 [CytReg, DoRothEA-A, ExTRI, HTRI, NTNU.Curated, TFactS, TRRUST; PMID 10080530, 10425270, 10582705, 10817569, 10969814, 11080497, 11096460, 11112434, 11120852, 11390611, 11399048, 11410524, 11562079, 11574537, 11864912, 11973337, 12169272, 12209633, 12218154, 12471621, 12600878, 12643600, 12716652, 12748173, 12946434, 1331059, 14612204, 14670967, 14686613, 15005855, 15047180, 15057743, 15071361, 15126743, 15208657, 15337758, 15615716, 16299055, 16701870, 16803583, 16806476, 16809637, 16818736, 16834785, 16846747, 17045242, 17114472, 17129696, 17189320, 17197543, 17207890, 17471497, 17586662, 17997161, 18079491, 18199703, 18317936, 18322253, 18467491, 18684922, 18772138, 19132242, 19173296, 19376732, 19734226, 20051107, 20388952, 20826776, 21480395, 21895606, 22031759, 22095787, 22531917, 22685373, 24048734, 24284797, 25567680, 25582859, 27856305, 8999951, 9125224, 9271387, 9461540, 9731513, 9830008]
FOSL2+JUN complex induces transcription of CXCL8 [CytReg, DoRothEA-A, ExTRI, HTRI, NTNU.Curated, TFactS, TRRUST; PMID 10080530, 10425270, 10582705, 10817569, 10969814, 11080497, 11096460, 11112434, 11120852, 11390611, 11399048, 11410524, 11562079, 11574537, 11864912, 11973337, 12169272, 12209633, 12218154, 12471621, 12600878, 12643600, 12716652, 12748173, 12946434, 1331059, 14612204, 14670967, 14686613, 15005855, 15047180, 15057743, 15071361, 15126743, 15208657, 15337758, 15615716, 16299055, 16701870, 16803583, 16806476, 16809637, 16818736, 16834785, 16846747, 17045242, 17114472, 17129696, 17189320, 17197543, 17207890, 17471497, 17586662, 17997161, 18079491, 18199703, 18317936, 18322253, 18467491, 18684922, 18772138, 19132242, 19173296, 19376732, 19734226, 20051107, 20388952, 20826776, 21480395, 21895606, 22031759, 22095787, 22531917, 22685373, 24048734, 24284797, 25567680, 25582859, 27856305, 8999951, 9125224, 9271387, 9461540, 9731513, 9830008]
FOSL2+JUNB complex induces transcription of CXCL8 [CytReg, DoRothEA-A, ExTRI, HTRI, NTNU.Curated, TFactS, TRRUST; PMID 10080530, 10425270, 10582705, 10817569, 10969814, 11080497, 11096460, 11112434, 11120852, 11390611, 11399048, 11410524, 11562079, 11574537, 11864912, 11973337, 12169272, 12209633, 12218154, 12471621, 12600878, 12643600, 12716652, 12748173, 12946434, 1331059, 14612204, 14670967, 14686613, 15005855, 15047180, 15057743, 15071361, 15126743, 15208657, 15337758, 15615716, 16299055, 16701870, 16803583, 16806476, 16809637, 16818736, 16834785, 16846747, 17045242, 17114472, 17129696, 17189320, 17197543, 17207890, 17471497, 17586662, 17997161, 18079491, 18199703, 18317936, 18322253, 18467491, 18684922, 18772138, 19132242, 19173296, 19376732, 19734226, 20051107, 20388952, 20826776, 21480395, 21895606, 22031759, 22095787, 22531917, 22685373, 24048734, 24284797, 25567680, 25582859, 27856305, 8999951, 9125224, 9271387, 9461540, 9731513, 9830008]
FOSL2+JUND complex induces transcription of CXCL8 [CytReg, DoRothEA-A, ExTRI, HTRI, NTNU.Curated, TFactS, TRRUST; PMID 10080530, 10425270, 10582705, 10817569, 10969814, 11080497, 11096460, 11112434, 11120852, 11390611, 11399048, 11410524, 11562079, 11574537, 11864912, 11973337, 12169272, 12209633, 12218154, 12471621, 12600878, 12643600, 12716652, 12748173, 12946434, 1331059, 14612204, 14670967, 14686613, 15005855, 15047180, 15057743, 15071361, 15126743, 15208657, 15337758, 15615716, 16299055, 16701870, 16803583, 16806476, 16809637, 16818736, 16834785, 16846747, 17045242, 17114472, 17129696, 17189320, 17197543, 17207890, 17471497, 17586662, 17997161, 18079491, 18199703, 18317936, 18322253, 18467491, 18684922, 18772138, 19132242, 19173296, 19376732, 19734226, 20051107, 20388952, 20826776, 21480395, 21895606, 22031759, 22095787, 22531917, 22685373, 24048734, 24284797, 25567680, 25582859, 27856305, 8999951, 9125224, 9271387, 9461540, 9731513, 9830008]
FOS+JUN complex induces transcription of CXCL8 [CytReg, DoRothEA-A, ExTRI, HTRI, NTNU.Curated, TFactS, TRRUST; PMID 10080530, 10425270, 10582705, 10817569, 10969814, 11080497, 11096460, 11112434, 11120852, 11390611, 11399048, 11410524, 11562079, 11574537, 11864912, 11973337, 12169272, 12209633, 12218154, 12471621, 12600878, 12643600, 12716652, 12748173, 12946434, 1331059, 14612204, 14670967, 14686613, 15005855, 15047180, 15057743, 15071361, 15126743, 15208657, 15337758, 15615716, 16299055, 16701870, 16803583, 16806476, 16809637, 16818736, 16834785, 16846747, 17045242, 17114472, 17129696, 17189320, 17197543, 17207890, 17471497, 17586662, 17997161, 18079491, 18199703, 18317936, 18322253, 18467491, 18684922, 18772138, 19132242, 19173296, 19376732, 19734226, 20051107, 20388952, 20826776, 21480395, 21895606, 22031759, 22095787, 22531917, 22685373, 24048734, 24284797, 25567680, 25582859, 27856305, 8999951, 9125224, 9271387, 9461540, 9731513, 9830008]
FOS+JUNB complex induces transcription of CXCL8 [CytReg, DoRothEA-A, ExTRI, HTRI, NTNU.Curated, TFactS, TRRUST; PMID 10080530, 10425270, 10582705, 10817569, 10969814, 11080497, 11096460, 11112434, 11120852, 11390611, 11399048, 11410524, 11562079, 11574537, 11864912, 11973337, 12169272, 12209633, 12218154, 12471621, 12600878, 12643600, 12716652, 12748173, 12946434, 1331059, 14612204, 14670967, 14686613, 15005855, 15047180, 15057743, 15071361, 15126743, 15208657, 15337758, 15615716, 16299055, 16701870, 16803583, 16806476, 16809637, 16818736, 16834785, 16846747, 17045242, 17114472, 17129696, 17189320, 17197543, 17207890, 17471497, 17586662, 17997161, 18079491, 18199703, 18317936, 18322253, 18467491, 18684922, 18772138, 19132242, 19173296, 19376732, 19734226, 20051107, 20388952, 20826776, 21480395, 21895606, 22031759, 22095787, 22531917, 22685373, 24048734, 24284797, 25567680, 25582859, 27856305, 8999951, 9125224, 9271387, 9461540, 9731513, 9830008]
FOS+JUND complex induces transcription of CXCL8 [CytReg, DoRothEA-A, ExTRI, HTRI, NTNU.Curated, TFactS, TRRUST; PMID 10080530, 10425270, 10582705, 10817569, 10969814, 11080497, 11096460, 11112434, 11120852, 11390611, 11399048, 11410524, 11562079, 11574537, 11864912, 11973337, 12169272, 12209633, 12218154, 12471621, 12600878, 12643600, 12716652, 12748173, 12946434, 1331059, 14612204, 14670967, 14686613, 15005855, 15047180, 15057743, 15071361, 15126743, 15208657, 15337758, 15615716, 16299055, 16701870, 16803583, 16806476, 16809637, 16818736, 16834785, 16846747, 17045242, 17114472, 17129696, 17189320, 17197543, 17207890, 17471497, 17586662, 17997161, 18079491, 18199703, 18317936, 18322253, 18467491, 18684922, 18772138, 19132242, 19173296, 19376732, 19734226, 20051107, 20388952, 20826776, 21480395, 21895606, 22031759, 22095787, 22531917, 22685373, 24048734, 24284797, 25567680, 25582859, 27856305, 8999951, 9125224, 9271387, 9461540, 9731513, 9830008]
JUN complex induces transcription of CXCL8 [CytReg, DoRothEA-A, ExTRI, HTRI, NTNU.Curated, TFactS, TRRUST; PMID 10080530, 10425270, 10582705, 10817569, 10969814, 11080497, 11096460, 11112434, 11120852, 11390611, 11399048, 11410524, 11562079, 11574537, 11864912, 11973337, 12169272, 12209633, 12218154, 12471621, 12600878, 12643600, 12716652, 12748173, 12946434, 1331059, 14612204, 14670967, 14686613, 15005855, 15047180, 15057743, 15071361, 15126743, 15208657, 15337758, 15615716, 16299055, 16701870, 16803583, 16806476, 16809637, 16818736, 16834785, 16846747, 17045242, 17114472, 17129696, 17189320, 17197543, 17207890, 17471497, 17586662, 17997161, 18079491, 18199703, 18317936, 18322253, 18467491, 18684922, 18772138, 19132242, 19173296, 19376732, 19734226, 20051107, 20388952, 20826776, 21480395, 21895606, 22031759, 22095787, 22531917, 22685373, 24048734, 24284797, 25567680, 25582859, 27856305, 8999951, 9125224, 9271387, 9461540, 9731513, 9830008]
JUNB complex induces transcription of CXCL8 [CytReg, DoRothEA-A, ExTRI, HTRI, NTNU.Curated, TFactS, TRRUST; PMID 10080530, 10425270, 10582705, 10817569, 10969814, 11080497, 11096460, 11112434, 11120852, 11390611, 11399048, 11410524, 11562079, 11574537, 11864912, 11973337, 12169272, 12209633, 12218154, 12471621, 12600878, 12643600, 12716652, 12748173, 12946434, 1331059, 14612204, 14670967, 14686613, 15005855, 15047180, 15057743, 15071361, 15126743, 15208657, 15337758, 15615716, 16299055, 16701870, 16803583, 16806476, 16809637, 16818736, 16834785, 16846747, 17045242, 17114472, 17129696, 17189320, 17197543, 17207890, 17471497, 17586662, 17997161, 18079491, 18199703, 18317936, 18322253, 18467491, 18684922, 18772138, 19132242, 19173296, 19376732, 19734226, 20051107, 20388952, 20826776, 21480395, 21895606, 22031759, 22095787, 22531917, 22685373, 24048734, 24284797, 25567680, 25582859, 27856305, 8999951, 9125224, 9271387, 9461540, 9731513, 9830008]
JUNB+JUND complex induces transcription of CXCL8 [CytReg, DoRothEA-A, ExTRI, HTRI, NTNU.Curated, TFactS, TRRUST; PMID 10080530, 10425270, 10582705, 10817569, 10969814, 11080497, 11096460, 11112434, 11120852, 11390611, 11399048, 11410524, 11562079, 11574537, 11864912, 11973337, 12169272, 12209633, 12218154, 12471621, 12600878, 12643600, 12716652, 12748173, 12946434, 1331059, 14612204, 14670967, 14686613, 15005855, 15047180, 15057743, 15071361, 15126743, 15208657, 15337758, 15615716, 16299055, 16701870, 16803583, 16806476, 16809637, 16818736, 16834785, 16846747, 17045242, 17114472, 17129696, 17189320, 17197543, 17207890, 17471497, 17586662, 17997161, 18079491, 18199703, 18317936, 18322253, 18467491, 18684922, 18772138, 19132242, 19173296, 19376732, 19734226, 20051107, 20388952, 20826776, 21480395, 21895606, 22031759, 22095787, 22531917, 22685373, 24048734, 24284797, 25567680, 25582859, 27856305, 8999951, 9125224, 9271387, 9461540, 9731513, 9830008]
JUND complex induces transcription of CXCL8 [CytReg, DoRothEA-A, ExTRI, HTRI, NTNU.Curated, TFactS, TRRUST; PMID 10080530, 10425270, 10582705, 10817569, 10969814, 11080497, 11096460, 11112434, 11120852, 11390611, 11399048, 11410524, 11562079, 11574537, 11864912, 11973337, 12169272, 12209633, 12218154, 12471621, 12600878, 12643600, 12716652, 12748173, 12946434, 1331059, 14612204, 14670967, 14686613, 15005855, 15047180, 15057743, 15071361, 15126743, 15208657, 15337758, 15615716, 16299055, 16701870, 16803583, 16806476, 16809637, 16818736, 16834785, 16846747, 17045242, 17114472, 17129696, 17189320, 17197543, 17207890, 17471497, 17586662, 17997161, 18079491, 18199703, 18317936, 18322253, 18467491, 18684922, 18772138, 19132242, 19173296, 19376732, 19734226, 20051107, 20388952, 20826776, 21480395, 21895606, 22031759, 22095787, 22531917, 22685373, 24048734, 24284797, 25567680, 25582859, 27856305, 8999951, 9125224, 9271387, 9461540, 9731513, 9830008]
JUN+JUNB complex induces transcription of CXCL8 [CytReg, DoRothEA-A, ExTRI, HTRI, NTNU.Curated, TFactS, TRRUST; PMID 10080530, 10425270, 10582705, 10817569, 10969814, 11080497, 11096460, 11112434, 11120852, 11390611, 11399048, 11410524, 11562079, 11574537, 11864912, 11973337, 12169272, 12209633, 12218154, 12471621, 12600878, 12643600, 12716652, 12748173, 12946434, 1331059, 14612204, 14670967, 14686613, 15005855, 15047180, 15057743, 15071361, 15126743, 15208657, 15337758, 15615716, 16299055, 16701870, 16803583, 16806476, 16809637, 16818736, 16834785, 16846747, 17045242, 17114472, 17129696, 17189320, 17197543, 17207890, 17471497, 17586662, 17997161, 18079491, 18199703, 18317936, 18322253, 18467491, 18684922, 18772138, 19132242, 19173296, 19376732, 19734226, 20051107, 20388952, 20826776, 21480395, 21895606, 22031759, 22095787, 22531917, 22685373, 24048734, 24284797, 25567680, 25582859, 27856305, 8999951, 9125224, 9271387, 9461540, 9731513, 9830008]
JUN+JUND complex induces transcription of CXCL8 [CytReg, DoRothEA-A, ExTRI, HTRI, NTNU.Curated, TFactS, TRRUST; PMID 10080530, 10425270, 10582705, 10817569, 10969814, 11080497, 11096460, 11112434, 11120852, 11390611, 11399048, 11410524, 11562079, 11574537, 11864912, 11973337, 12169272, 12209633, 12218154, 12471621, 12600878, 12643600, 12716652, 12748173, 12946434, 1331059, 14612204, 14670967, 14686613, 15005855, 15047180, 15057743, 15071361, 15126743, 15208657, 15337758, 15615716, 16299055, 16701870, 16803583, 16806476, 16809637, 16818736, 16834785, 16846747, 17045242, 17114472, 17129696, 17189320, 17197543, 17207890, 17471497, 17586662, 17997161, 18079491, 18199703, 18317936, 18322253, 18467491, 18684922, 18772138, 19132242, 19173296, 19376732, 19734226, 20051107, 20388952, 20826776, 21480395, 21895606, 22031759, 22095787, 22531917, 22685373, 24048734, 24284797, 25567680, 25582859, 27856305, 8999951, 9125224, 9271387, 9461540, 9731513, 9830008]
NFKB1 (Nuclear factor NF-kappa-B p105 subunit) activates (majority of sources) or inhibits CXCL8 [CytReg, DoRothEA-A, ExTRI, HTRI, HTRIdb, KEGG, RegNetwork, TRED, TRRUST, DoRothEA confidence A; PMID 10202011, 10477716, 10506755, 10530453, 10745031, 10928981, 10969814, 10975857, 11096450, 11120852, 11297551, 11342414, 11512674, 11564889, 11716760, 11864912, 11953364, 11973337, 12038622, 12058956, 12218154, 12485925, 12643600, 12707271, 12716652, 12748173, 1401924, 14631383, 14670967, 15057743, 15289496, 15350531, 15387324, 15517885, 15688424, 15879558, 15950427, 15958549, 16004996, 16105834, 16325549, 16418726, 16553947, 16701870, 16764699, 16803583, 16818736, 17040605, 17041011, 17045242, 17276517, 17586662, 17917246, 18034886, 18074095, 18281166, 18435575, 18786178, 18996370, 19376732, 19732956, 19786024, 19837667, 20038977, 21255844, 22340043, 7876168, 8413215, 8413306, 8878392, 9388261, 9452482, 9510190, 9698090]
CEBPB (CCAAT/enhancer-binding protein beta) induces transcription of CXCL8 [CytReg, DoRothEA-A, ExTRI, GEREDB, HTRI, HTRIdb, IntAct, KEGG, RegNetwork, TRED, TRRUST, DoRothEA confidence A; PMID 10462040, 10775602, 11120852, 11390611, 11991987, 12707271, 12748173, 14645117, 15085176, 15688424, 16803583, 16809637, 16818736, 16989899, 17135982, 17471497, 17845418, 17997161, 18487355, 18512730, 18772138, 19064995, 19109189, 19489038, 19734226, 19786303, 19805069, 20861254, 21255844, 21471847, 22031759, 23051921, 24038085, 24554449, 27856305, 8207232, 8234276, 8969274, 8999951]
JUN (Transcription factor Jun) induces transcription of CXCL8 [CytReg, DoRothEA-A, ExTRI, HTRI, HTRIdb, IntAct, KEGG, NTNU.Curated, ORegAnno, TFactS, TRRD, TRRUST, DoRothEA confidence A; PMID 10817569, 10969814, 11120852, 11399048, 11864912, 12209633, 12218154, 12643600, 12716652, 14612204, 14670967, 14686613, 15057743, 15939312, 16299055, 16701870, 16818736, 16834785, 16846747, 17197543, 17471497, 17586662, 18435575, 18684922, 18772138, 19064995, 19132242, 19734226, 22031759, 22095787, 23176534, 24048734, 24284797, 25567680, 25582859, 27856305]
FOS (Protein c-Fos) induces transcription of CXCL8 [CytReg, DoRothEA-A, ENCODE-proximal, ExTRI, HTRI, HTRIdb, KEGG, PAZAR, TRRUST, DoRothEA confidence A; PMID 10969814, 11973337, 12218154, 12748173, 14686613, 15005855, 15057743, 15615716, 16818736, 16846747, 17586662, 18317936, 19173296, 22095787, 24048734, 25567680, 8999951]
CEBPG (CCAAT/enhancer-binding protein gamma) induces transcription of CXCL8 [CytReg, ExTRI, NTNU.Curated; PMID 12177065, 12561382, 15223809, 18199703, 18824136, 18850010, 19734226, 20388952, 8207232, 8413306, 8530498, 8999951, 9271387]
REL (Proto-oncogene c-Rel) induces transcription of CXCL8 [ARACNe-GTEx, CytReg, ExTRI, RegNetwork, TRED, DoRothEA confidence D; PMID 10817569, 10928981, 11716760, 16325549, 16418726, 18034886, 7876168, 8413215, 8413306, 9388261]
EGR1 (Early growth response protein 1) activates (majority of sources) or inhibits CXCL8 [CytReg, ExTRI, TRRUST, DoRothEA confidence D; PMID 15517885, 16103054, 17471497, 18281687, 18988806, 19526316, 19837667, 23632636, 24337575]
PPARG (Peroxisome proliferator-activated receptor gamma) represses transcription of CXCL8 [ExTRI, GEREDB, NTNU.Curated; PMID 12695526, 15331599, 15720834, 16303327, 18485432, 19395102, 20107546, 20554962, 20889551]
DDIT3 (DNA damage-inducible transcript 3 protein) induces transcription of CXCL8 [CytReg, DoRothEA-A, ExTRI, HTRI, HTRIdb, TRRUST, DoRothEA confidence A; PMID 15659384, 15688424, 17197543, 17709599, 18772138, 18850010, 21471847, 22031759]
DDIT3 (DDIT3 upstream open reading frame protein) induces transcription of CXCL8 [CytReg, DoRothEA-A, ExTRI, HTRI, HTRIdb, TRRUST, DoRothEA confidence A; PMID 15659384, 15688424, 17197543, 17709599, 18772138, 18850010, 21471847, 22031759]
NR3C1 (Glucocorticoid receptor) represses transcription of CXCL8 [CytReg, ExTRI, NTNU.Curated; PMID 15355994, 15879558, 1592440, 19307749, 21474440, 24500711, 27371733]
ESR1 (Estrogen receptor) represses transcription of CXCL8 [CytReg, ExTRI, GEREDB, PAZAR, RegNetwork, TRED, DoRothEA confidence A; PMID 14991571, 15208657, 16029657, 17932106, 18669446, 19440537]
HIF1A (Hypoxia-inducible factor 1-alpha) induces transcription of CXCL8 [CytReg, ExTRI; PMID 17082639, 17488804, 19491109, 21925595, 23144021]
POU2F1 (POU domain, class 2, transcription factor 1) represses transcription of CXCL8 [CytReg, ExTRI, NTNU.Curated, RegNetwork, TRED, DoRothEA confidence D; PMID 10437913, 12144930, 12707271, 16827100, 8999951]
CEBPA (CCAAT/enhancer-binding protein alpha) induces transcription of CXCL8 [CytReg, ExTRI, GEREDB, NTNU.Curated, PAZAR, RegNetwork, TRED, DoRothEA confidence A; PMID 18199703, 22685373, 25119735, 8999951]
NKRF (NF-kappa-B-repressing factor) induces transcription of CXCL8 [CytReg, ExTRI; PMID 11071890, 19542452, 23808420, 26340924]
CREB1 (Cyclic AMP-responsive element-binding protein 1) induces transcription of CXCL8 [CytReg, ExTRI, NTNU.Curated; PMID 17471497, 22031759, 24038085]
ERG (Transcriptional regulator ERG) represses transcription of CXCL8 [ExTRI, NTNU.Curated, SIGNOR, TRRUST, DoRothEA confidence D; PMID 19359602, 20966395, 22235125]
ETV4 (ETS translocation variant 4) induces transcription of CXCL8 [CytReg, ExTRI, NTNU.Curated, RegNetwork, TRED, DoRothEA confidence D; PMID 11112434, 12471621, 21266854]
HSF1 (Heat shock factor protein 1) induces transcription of CXCL8 [CytReg, ExTRI; PMID 10328874, 18367728, 21266308]
NFKB2 (Nuclear factor NF-kappa-B p100 subunit) induces transcription of CXCL8 [ARACNe-GTEx, CytReg, ExTRI, RegNetwork, TFactS, TRED, DoRothEA confidence A; PMID 15079071, 8413215, 8413306]
STAT1 (Signal transducer and activator of transcription 1-alpha/beta) represses transcription of CXCL8 [ExTRI, NTNU.Curated, PAZAR, TFactS, DoRothEA confidence A; PMID 15057743, 18370868, 2606351]
STAT3 (Signal transducer and activator of transcription 3) induces transcription of CXCL8 [CytReg, ExTRI, GOA, NTNU.Curated, TRRUST, DoRothEA confidence D; PMID 17726017, 18524891, 31886314]
VDR (Vitamin D3 receptor) induces transcription of CXCL8 [CytReg, ExTRI, GEREDB, TRRUST, DoRothEA confidence D; PMID 19107880, 24250750, 9431991]
AHR (Aryl hydrocarbon receptor) induces transcription of CXCL8 [CytReg, ExTRI, GEREDB, Pavlidis2021; PMID 17823304, 18289803]
CTNNB1 (Catenin beta-1) induces transcription of CXCL8 [TFactS; PMID 12200448, 16132617]
ELF4 (ETS-related transcription factor Elf-4) activates (majority of sources) or inhibits CXCL8 [CytReg, ExTRI, GOA, SIGNOR, TRRUST, DoRothEA confidence D; PMID 12438253, 14625302]
HDAC2 (Histone deacetylase 2) represses transcription of CXCL8 [TRRUST; PMID 11564889, 19411311]
ING4 (Inhibitor of growth protein 4) represses transcription of CXCL8 [TRRUST; PMID 17848618, 20707719]
IRF1 (Interferon regulatory factor 1) induces transcription of CXCL8 [CytReg, ExTRI; PMID 15057743, 18723827]
IRF3 (Interferon regulatory factor 3) induces transcription of CXCL8 [CytReg, ExTRI; PMID 17035306, 20483755]
IRF5 (Interferon regulatory factor 5) induces transcription of CXCL8 [CytReg, GEREDB, KEGG; PMID 12138184, 18332133]
JUND (Transcription factor JunD) induces transcription of CXCL8 [CytReg, ExTRI; PMID 11973337, 14686613]
MITF (Microphthalmia-associated transcription factor) represses transcription of CXCL8 [CytReg, NTNU.Curated, PAZAR, DoRothEA confidence D; PMID 20573688, 24471568]
MYC (Myc proto-oncogene protein) induces transcription of CXCL8 [CytReg, ExTRI, KEGG; PMID 21925595, 23722468]
NFE2L2 (Nuclear factor erythroid 2-related factor 2) induces transcription of CXCL8 [CytReg, ExTRI, GEREDB, TRRUST, DoRothEA confidence D; PMID 16220540, 21925595]
PPARD (Peroxisome proliferator-activated receptor delta) induces transcription of CXCL8 [ExTRI, GEREDB, NTNU.Curated; PMID 19395102, 20592029]
STAT6 (Signal transducer and activator of transcription 6) induces transcription of CXCL8 [CytReg, ExTRI, GEREDB, TRRUST, DoRothEA confidence D; PMID 16004996, 19419769]
TCF7L2 (Transcription factor 7-like 2) induces transcription of CXCL8 [JASPAR, TFactS, DoRothEA confidence A; PMID 12200448, 16132617]
TWIST1 (Twist-related protein 1) induces transcription of CXCL8 [CytReg; PMID 22891766, 28283022]
ATF4 (Cyclic AMP-dependent transcription factor ATF-4) induces transcription of CXCL8 [CytReg, KEGG, TRRUST, DoRothEA confidence A; PMID 16931790]
BACH1 (Transcription regulator protein BACH1) induces transcription of CXCL8 [CytReg; PMID 26123998]
CEBPD (CCAAT/enhancer-binding protein delta) induces transcription of CXCL8 [CytReg; PMID 8999951]
CNOT7 (CCR4-NOT transcription complex subunit 7) represses transcription of CXCL8 [GOA; PMID 25038453]
DEK (Protein DEK) regulates transcription of CXCL8 [TRRUST; PMID 16829531]
EP300 (Histone acetyltransferase p300) induces transcription of CXCL8 [TRRUST; PMID 19966855]
EPAS1 (Endothelial PAS domain-containing protein 1) induces transcription of CXCL8 [CytReg, ExTRI; PMID 21925595]
ESR2 (Estrogen receptor beta) induces transcription of CXCL8 [ExTRI, NTNU.Curated; PMID 21266854]
ETS1 (Protein C-ets-1) induces transcription of CXCL8 [ExTRI, KEGG, NTNU.Curated; PMID 23924923]
ETS2 (Protein C-ets-2) induces transcription of CXCL8 [CytReg, TRRUST, DoRothEA confidence D; PMID 12438253]
FOSB (Protein FosB) induces transcription of CXCL8 [CytReg, TRRUST, DoRothEA confidence D; PMID 20826776]
FOSL1 (Fos-related antigen 1) represses transcription of CXCL8 [ExTRI, NTNU.Curated; PMID 15615716]
FOXO1 (Forkhead box protein O1) represses transcription of CXCL8 [TFactS; PMID 16100571]
FOXO3 (Forkhead box protein O3) represses transcription of CXCL8 [TFactS; PMID 16100571]
FOXP3 (Forkhead box protein P3) regulates transcription of CXCL8 [HTRIdb; PMID 20554955]
HDAC1 (Histone deacetylase 1) represses transcription of CXCL8 [TRRUST; PMID 11564889]
IKBKB (Inhibitor of nuclear factor kappa-B kinase subunit beta) regulates transcription of CXCL8 [TRRUST; PMID 12296854]
IRF9 (Interferon regulatory factor 9) represses transcription of CXCL8 [ExTRI, NTNU.Curated, TFactS, DoRothEA confidence D; PMID 18370868]
KAT5 (Histone acetyltransferase KAT5) induces transcription of CXCL8 [ExTRI, NTNU.Curated; PMID 22249179]
KLF6 (Krueppel-like factor 6) induces transcription of CXCL8 [ARACNe-GTEx, CytReg, IntAct, DoRothEA confidence D; PMID 24634218]
LMX1B (LIM homeobox transcription factor 1-beta) induces transcription of CXCL8 [CytReg; PMID 18996370]
MAFK (Transcription factor MafK) induces transcription of CXCL8 [CytReg; PMID 25567680]
MXI1 (Max-interacting protein 1) induces transcription of CXCL8 [CytReg, ExTRI; PMID 21925595]
NFATC2 (Nuclear factor of activated T-cells, cytoplasmic 2) induces transcription of CXCL8 [ExTRI, KEGG-MEDICUS; PMID 22531917]
NFKBIA (NF-kappa-B inhibitor alpha) regulates transcription of CXCL8 [TRRUST; PMID 12296854]
NR4A2 (Nuclear receptor subfamily 4 group A member 2) induces transcription of CXCL8 [ARACNe-GTEx, ExTRI, GEREDB, NTNU.Curated, TRRUST, DoRothEA confidence D; PMID 19732956]
PARK7 (Parkinson disease protein 7) induces transcription of CXCL8 [GOA; PMID 21097510]
PARP10 (Protein mono-ADP-ribosyltransferase PARP10) represses transcription of CXCL8 [GOA; PMID 23575687]
RELB (Transcription factor RelB) induces transcription of CXCL8 [ExTRI, NTNU.Curated; PMID 17823304]
SFPQ (Splicing factor, proline- and glutamine-rich) represses transcription of CXCL8 [ExTRI, TRRUST; PMID 24507715]
SMAD2 (SMAD family member 2) induces transcription of CXCL8 [CytReg; PMID 20607798]
SOHLH2 (Spermatogenesis- and oogenesis-specific basic helix-loop-helix-containing protein 2) induces transcription of CXCL8 [CytReg; PMID 27384482]
SP1 (Transcription factor Sp1) induces transcription of CXCL8 [CytReg; PMID 21925595]
SPI1 (Transcription factor PU.1) induces transcription of CXCL8 [CytReg; PMID 25567680]
TCF4 (Transcription factor 4) induces transcription of CXCL8 [CytReg; PMID 26123998]
XBP1 (X-box-binding protein 1) induces transcription of CXCL8 [CytReg, TRRUST, DoRothEA confidence D; PMID 16931790]
YY1 (Transcriptional repressor protein YY1) induces transcription of CXCL8 [CytReg; PMID 26618242]
ZFP36 (mRNA decay activator protein ZFP36) represses transcription of CXCL8 [TRRUST; PMID 21593445]
ZNF300 (Zinc finger protein 300) induces transcription of CXCL8 [TRRUST, DoRothEA confidence D; PMID 21777376]
Transcription factors without a cited paper, each induces transcription of CXCL8: ATF2, ATF2+ATF4, ATF2+ATF6B, ATF2+CREB1, ATF2+CREB3, ATF2+CREB3L1, ATF2+CREB3L2, ATF2+CREB3L3, ATF2+CREB3L4, ATF2+CREB5, NFATC1, NFATC3, NFATC4, NFKB1+NFKBIZ+RELA [KEGG-MEDICUS]
hsa-miR-183 targets the mRNA of CXCL8 [miRTarBase; PMID 31608699]
hsa-miR-23a-3p targets the mRNA of CXCL8 [miRTarBase; PMID 26314966]
hsa-miR-302c-3p targets the mRNA of CXCL8 [miRTarBase; PMID 26199092]
hsa-miR-302d targets the mRNA of CXCL8 [miRTarBase; PMID 26199092]
hsa-miR-93 targets the mRNA of CXCL8 [miRTarBase; PMID 24433094]
Small molecules without a cited paper, each acts on CXCL8: 10113978, 135398738, 3385, 36314, 444795, 5329102 [CancerDrugsDB]
Binding partners, no direction known: CXCL8 [BioGRID, HINT, HPRD, InnateDB, Lit-BM-17; PMID 2184886, 8077676, 10368283, 10707023, 1988949, 20047188, 2681204, 32610344, 33183151, 8631339, 9141135, 8195702]; GNAI2 [HPRD, InnateDB; PMID 8662698]; MMP1 [HINT, InnateDB; PMID 17375198, 18660381]

Intercellular roles and location: extracellular, intracellular, ligand, secreted
SIGNOR pathways: Chemokines PDAC
NetPath pathways: Notch